A compound

Properties
  Formula: C5H8O2
  Exact mass: 100.0524
  Mol weight: 100.12

This compound is Methyl methacrylate.
KEGG compound C14527
Also called: MMA; Methyl 2-methylpropenoate

Cross-references
  CAS: 80-62-6
  PubChem: 17395527
  ChEBI: 34840
  PDB-CCD: J69[PDBj]
  NIKKAJI: J3.532G
